gamma-Tocopherol
Rattus norvegicus, Comparative Toxicogenomics Database, MeSH D024504

Interactions in context:
- gamma-Tocopherol inhibits the reaction [ALB protein results in increased expression of MUC5AC mRNA] (PMID 19389874)
- [alpha-Tocopherol co-treated with beta-Tocopherol co-treated with gamma-Tocopherol co-treated with delta-tocopherol] affects the reaction [Estradiol affects the expression of CASP3 protein] (PMID 22389237)
- [alpha-Tocopherol co-treated with beta-Tocopherol co-treated with gamma-Tocopherol co-treated with delta-tocopherol] affects the reaction [Estradiol affects the expression of CYP1A1 mRNA] (PMID 22389237)
- [alpha-Tocopherol co-treated with beta-Tocopherol co-treated with gamma-Tocopherol co-treated with delta-tocopherol] affects the reaction [Estradiol affects the expression of ESR1 mRNA] (PMID 22389237)
- [alpha-Tocopherol co-treated with beta-Tocopherol co-treated with gamma-Tocopherol co-treated with delta-tocopherol] affects the reaction [Estradiol affects the expression of ESR1 protein] (PMID 22389237)
- [alpha-Tocopherol co-treated with beta-Tocopherol co-treated with gamma-Tocopherol co-treated with delta-tocopherol] affects the reaction [Estradiol affects the expression of ESR2 mRNA] (PMID 22389237)
- [alpha-Tocopherol co-treated with beta-Tocopherol co-treated with gamma-Tocopherol co-treated with delta-tocopherol] affects the reaction [Estradiol affects the expression of GCLM mRNA] (PMID 22389237)
- [alpha-Tocopherol co-treated with beta-Tocopherol co-treated with gamma-Tocopherol co-treated with delta-tocopherol] affects the reaction [Estradiol affects the expression of GSTM1 mRNA] (PMID 22389237)
- [alpha-Tocopherol co-treated with beta-Tocopherol co-treated with gamma-Tocopherol co-treated with delta-tocopherol] affects the reaction [Estradiol affects the expression of HMOX1 mRNA] (PMID 22389237)
- [alpha-Tocopherol co-treated with beta-Tocopherol co-treated with gamma-Tocopherol co-treated with delta-tocopherol] affects the reaction [Estradiol affects the expression of HMOX1 protein] (PMID 22389237)
- [alpha-Tocopherol co-treated with beta-Tocopherol co-treated with gamma-Tocopherol co-treated with delta-tocopherol] affects the reaction [Estradiol affects the expression of NFE2L2 protein] (PMID 22389237)
- [alpha-Tocopherol co-treated with beta-Tocopherol co-treated with gamma-Tocopherol co-treated with delta-tocopherol] affects the reaction [Estradiol affects the expression of NQO1 mRNA] (PMID 22389237)
- [alpha-Tocopherol co-treated with beta-Tocopherol co-treated with gamma-Tocopherol co-treated with delta-tocopherol] affects the reaction [Estradiol affects the expression of NQO1 protein] (PMID 22389237)
- [alpha-Tocopherol co-treated with beta-Tocopherol co-treated with gamma-Tocopherol co-treated with delta-tocopherol] affects the reaction [Estradiol affects the expression of PCNA protein] (PMID 22389237)
- [alpha-Tocopherol co-treated with beta-Tocopherol co-treated with gamma-Tocopherol co-treated with delta-tocopherol] affects the reaction [Estradiol affects the expression of PPARG mRNA] (PMID 22389237)
- [alpha-Tocopherol co-treated with beta-Tocopherol co-treated with gamma-Tocopherol co-treated with delta-tocopherol] affects the reaction [Estradiol affects the expression of PPARG protein] (PMID 22389237)
- [alpha-Tocopherol co-treated with beta-Tocopherol co-treated with gamma-Tocopherol co-treated with delta-tocopherol] affects the reaction [Estradiol affects the expression of PTGS2 protein] (PMID 22389237)
- [alpha-Tocopherol co-treated with beta-Tocopherol co-treated with gamma-Tocopherol co-treated with delta-tocopherol] affects the reaction [Estradiol affects the expression of UGT1A1 mRNA] (PMID 22389237)

Effects on cell and tissue processes:
- gamma-Tocopherol results in increased autophagy, in Liver, Hepatocytes, Cell Line, Tumor (PMID 20307493)
